Glutathione biosynthesis in Listeria monocytogenes serotype 4b (strain F2365)

Class: Sulfur metabolism

Sub-pathway: glutathione from L-cysteine and L-glutamate
Step 1 of 2: Glutathione biosynthesis bifunctional protein GshAB, gene gshAB (LMOf2365_2760), UniProt Q71VZ1, EC 6.3.2.2, 6.3.2.3
  L-cysteine + L-glutamate + ATP = gamma-L-glutamyl-L-cysteine + ADP + phosphate + H(+) [RHEA:13285]
  gamma-L-glutamyl-L-cysteine + glycine + ATP = glutathione + ADP + phosphate + H(+) [RHEA:13557]
  Cofactors: Mg(2+), Mn(2+)
  Evidence for the pathway: by sequence model
Step 2 of 2: Glutathione biosynthesis bifunctional protein GshAB, gene gshAB (LMOf2365_2760), UniProt Q71VZ1, EC 6.3.2.2, 6.3.2.3
  L-cysteine + L-glutamate + ATP = gamma-L-glutamyl-L-cysteine + ADP + phosphate + H(+) [RHEA:13285]
  gamma-L-glutamyl-L-cysteine + glycine + ATP = glutathione + ADP + phosphate + H(+) [RHEA:13557]
  Cofactors: Mg(2+), Mn(2+)
  Function: Synthesizes glutathione from L-glutamate and L-cysteine via gamma-L-glutamyl-L-cysteine.
  Evidence for the pathway: by sequence model
